C-compounds conversions in an organism that the file does not name
Subsystem of OptFlux repository model iMA871, a genome-scale metabolic model of an organism that the file does not name. It holds 6 reactions and 2 genes.

1. Non enzymatic reaction (2)
   D-Glucose_C6H12O6 <-> 0.33 alpha-D-Glucose_C6H12O6 + 0.67 beta-D-Glucose_C6H12O6  (cytoplasm)

2. Aldose 1-epimerase (3), EC 5.1.3.3
   alpha-D-Glucose_C6H12O6 <-> beta-D-Glucose_C6H12O6  (cytoplasm)
   Genes: g55604 or g56084

3. Non enzymatic reaction (1)
   D-Glucose_C6H12O6 <-> 0.33 alpha-D-Glucose_C6H12O6 + 0.67 beta-D-Glucose_C6H12O6  (extracellular)

4. aldose-1-epimerase (4), EC 5.1.3.3
   D-Galactose_C6H12O6 <-> beta-D-galactose_C6H12O6  (cytoplasm)
   Genes: g55604 or g56084

5. aldose-1-epimerase (6), EC 5.1.3.3
   beta-D-fructose <-> D-Fructose_C6H12O6  (cytoplasm)
   Genes: g55604 or g56084

6. aldose-1-epimerase (5), EC 5.1.3.3
   L-Arabinose_C5H10O5 <-> beta-L-arabinose  (cytoplasm)
   Genes: g55604 or g56084

Genes: g55604, g56084